Linoleic acid metabolism in Zea mays
Subsystem of Published model iRS1563, a genome-scale metabolic model of Zea mays. It holds 2 reactions and 2 genes.
The model file names no subsystems; reactions are grouped by the subsystem or pathway that their identifiers have in BiGG, VMH, KEGG or MetaCyc, so a group may be only a fragment of its pathway.

1. Phosphatidylcholine 2-acylhydrolase
   H2O + H+ + Phosphatidylcholine => Linoleate + 1-Acyl-sn-glycero-3-phosphocholine  (cytoplasm)
   Genes: GRMZM2G062056

2. Linoleate:oxygen 13-oxidoreductase
   Oxygen + Linoleate <=> (9Z,11E)-(13S)-13-Hydroperoxyoctadeca-9,11-dienoic acid  (cytoplasm)
   Genes: LOC103646265 [GRMZM2G075145]